Ortholog: amicoumacin phosphatase
KEGG ortholog K23984
Symbol: amiO
EC: 3.1.3.107

[Functional classification]
* KEGG Orthology (KO) > Not Included in Pathway or Brite > Unclassified: metabolism > Enzymes with EC numbers
* Enzymes > 3. Hydrolases > 3.1  Acting on ester bonds > 3.1.3  Phosphoric-monoester hydrolases > 3.1.3.107  amicoumacin phosphatase

[Cross-references]
* COG: COG1785

[References]
* Terekhov SS et al. Ultrahigh-throughput functional profiling of microbiota communities. Proc Natl Acad Sci U S A 115:9551-9556 (2018) doi:10.1073/pnas.1811250115
